Ortholog: adhesion G-protein coupled receptor G3
KEGG ortholog K08452
Symbol: ADGRG3, GPR97

Functional classification:
- KEGG Orthology (KO) > Brite Hierarchies > Protein families: metabolism > Peptidases and inhibitors
- KEGG Orthology (KO) > Brite Hierarchies > Protein families: signaling and cellular processes > G protein-coupled receptors
- Peptidases and inhibitors > Mixed peptidases > Family P2
- G protein-coupled receptors > Adhesion receptor family > Others

Genes in model organisms:
- Homo sapiens (human): ADGRG3
- Mus musculus (house mouse): Adgrg3
- Rattus norvegicus (rat): Adgrg3

References:
- Wang JJ et al. Gpr97 is essential for the follicular versus marginal zone B-lymphocyte fate decision. Cell Death Dis 4:e853 (2013) doi:10.1038/cddis.2013.346
- Fredriksson R et al. Novel human G protein-coupled receptors with long N-terminals containing GPS domains and Ser/Thr-rich regions. FEBS Lett 531:407-14 (2002) doi:10.1016/S0014-5793(02)03574-3
